ZC3H18: pathway-derived functional interactions
Reactome functional interaction network. Organism: Homo sapiens.

ZC3H18 is functionally linked, without direction, to [same complex, shared input] C1D, DIS3, EXOSC1, EXOSC10, EXOSC2, EXOSC3, EXOSC4, EXOSC5, EXOSC6, EXOSC7, EXOSC8, EXOSC9, MPHOSPH6, MTREX, NCBP1, NCBP2, RBM7, SRRT, ZCCHC8.